MIR4255 (Homo sapiens): relations recorded in Comparative Toxicogenomics Database

MIR4255 is affected by sodium arsenite [PMID 28972549].